Acetyl-CoA biosynthesis in Clostridium botulinum (strain Hall / ATCC 3502 / NCTC 13319 / Type A)

Class: Metabolic intermediate biosynthesis

Sub-pathway: acetyl-CoA from acetate
Step 1 of 2: Acetate kinase, gene ackA (CBO2458), UniProt A5I4N7, EC 2.7.2.1
  acetate + ATP = acetyl phosphate + ADP [RHEA:11352]
  Cofactors: Mg(2+), Mn(2+)
  Location: Cytoplasm
  Evidence for the pathway: by sequence model
